L-isoleucine biosynthesis in Trichormus variabilis (strain ATCC 29413 / PCC 7937) (Anabaena variabilis)

Class: Amino-acid biosynthesis

Sub-pathway: L-isoleucine from 2-oxobutanoate
Step 2 of 4: Ketol-acid reductoisomerase (NADP(+)), gene ilvC (Ava_0133), UniProt Q3MGX7, EC 1.1.1.86
  (2R)-2,3-dihydroxy-3-methylbutanoate + NADP(+) = (2S)-2-acetolactate + NADPH + H(+) [RHEA:22068]
  (2R,3R)-2,3-dihydroxy-3-methylpentanoate + NADP(+) = (S)-2-ethyl-2-hydroxy-3-oxobutanoate + NADPH + H(+) [RHEA:13493]
  Cofactors: Mg(2+)
  Function: Involved in the biosynthesis of branched-chain amino acids (BCAA). Catalyzes an alkyl-migration followed by a ketol-acid reduction of (S)-2-acetolactate (S2AL) to yield (R)-2,3-dihydroxy-isovalerate. In the isomerase reaction, S2AL is rearranged via a Mg-dependent methyl migration to produce 3-hydroxy-3-methyl-2-ketobutyrate (HMKB). In the reductase reaction, this 2-ketoacid undergoes a metal-dependent reduction by NADPH to yield (R)-2,3-dihydroxy-isovalerate.
  Evidence for the pathway: by sequence model
